EXOC6 (exocyst complex component 6)
Signalling relations curated in SPIKE. Organism: Homo sapiens.

Interacts with: EXOC5 (IP) [PMID 16713569]